Pathway figure: The lipoyl relay pathway of lipoyl-protein assembly.A
Paper: Advances in Synthesis of Biotin and Assembly of Lipoic Acid. John E. Cronan. Curr Opin Chem Biol. 2018 Dec;47:60-66. PMC6289770, Figure 3
Possible Homo sapiens genes, matched automatically to the figure's text: LIPM, LIPI, LIPB, LIPA, LIPE

Caption: The lipoyl relay pathway of lipoyl-protein assembly.A. This pathway has been demonstrated in the Firmicute bacteria, B. subtilis [–] and Staphyloccus aureus []. Lipoyl moieties are assembled on the GcvH protein of the glycine cleavage system and then transferred to the lipoyl domains (LDs) of the 2-oxoacid dehydrogenases. This pathway requires LipM, a distinct octanoyl transferase to transfer octanoate from octanoyl-ACP to GcvH via an acyl-enzyme intermediate. The LipA radical SAM enzyme then inserts two sulfur atoms into octanoyl-GcvH to produce dihydrolipoyl-GcvH. The amide linkage of dihydrolipoylGcvH is then attacked by the lipoyl amidotransferase LipL which transfers the dihydrolipoyl moiety to the 2-oxoacid dehydrogenase LDs. GcvH is required for 2oxoacid dehydrogenase lipoylation in these bacteria in addition to its role in glycine cleavage []. B. For comparison the straightforward E. coli pathway which illustrates the two-step sulfur insertion catalyzed by LipA is illustrated.
